cyproconazole
Mus musculus, Comparative Toxicogenomics Database, MeSH C093628

Cyproconazole results in increased expression of mRNA:
- Abcc3, Abcc4, Abhd4, Acp2, Adam11, Adss1, Ahr, Akr1b7, Anxa7, Arpp19, Asah1, Atg16l2, Atp6v0e, Capns1, Ccl9, Cd36, Cdc34, Cds2, CES2, Ces2g, Chd1l, Creg1, Crp, Ctsd, Ctsl, Ctso, Cyb5a, Cyp1a2, Cyp2b9, Cyp2c50, Cyp2c54, Cyp2c55, Cyp2c65, Cyp2d9, Ddost, Dpagt1, Dusp3, Elovl1, Entpd5, Ephx1, Exosc8, F10, Fam114a1, Fez2, G3bp2, Gch1, Glrx, Glrx5, Gpx4, Grn, Gsta2, Gstm1, Gstm2, Gstm3, Gstm4, Gstt1, Gstt3, Hacd1, Higd1c, Hmgn1, Hprt1, Hspa13, Ifnar2, Ikbke, Impact, Itm2c, Maea, Magt1, Mbnl2, Meig1, Mesd, Mfsd11, Mlec, Morc3, Mrpl54, Mt2, Mup10, Nagk, Ndrg1, Nebl, Nsfl1c, Nsl1, Oasl1, Orm2, Orm3, Ost4, P2rx4, Papss2, Pepd, Pla2g12a, Pla2g6, Plbd1, Pon3, Por, Ppp1cc, Ppp1r42, Prg4, Prpf19, Psap, Psen1, Psma5, Psmd12, Rapgef4, Rbbp8, Rcn2, Rhbdd1, Rras, Rsad2, S100a8, Sar1b, Sec22b, Sec24d, Sec61a1, Sec61b, Selenos, Serpina6, Serpinb6b, Sgpl1, Siae, Sirpa, Slc10a1, Slc13a3, Slc16a12, Slc23a1, Slc23a2, Slc25a37, Slc39a11, Slc48a1, Slco1a4, Smpd3, Spcs2, Srd5a1, Srpra, Srxn1, Stbd1, Stt3a, Sult1d1, Tgfa, Tgfbr2, Tlr2, Tm9sf4, Tmbim4, Tmed10, Tmed3, Tmem109, Tmem167, Tmem176a, Tmem176b, Tmem43, Tmt1a (PMID 22334560)
- Tmx2, Tnfrsf19, Tor1b, Txn1, Txndc17, Uba5, Ubb, Ugt1a6a, Ugt1a9, Ugt2b34, Vps29, Vti1b, Wdr18, Yipf5 (PMID 22334560)
- Arhgef28, Cyp26b1, Fbn2, Foxa2, Foxg1, Hectd1, Hoxb4, Hoxb5, Hoxc4, Idi1, Insig1, Itga8, Lefty1, Map2, Mycbp2, Myo6, Nrcam, Ntrk2, Pax6, Pbx1, Prkaa2, Rarb, Scarb1, Slit2, Tshz1, Ulk2, Zbtb16 (PMID 22045034)
- Abcc2, Cdkn1a, Gadd45a (PMID 28058446)
- Cyp2b10, Gadd45b (PMID 17557908)
- Cyp3a11 (PMID 25656644)

Cyproconazole results in decreased expression of mRNA:
- Aass, Acaa2, Acat1, Acsl1, Ahctf1, Ahsg, Akap1, Akap13, Akap9, Als2, Aox3, Arl5a, Atf5, Atxn7l3b, Bhmt2, Bid, C2cd2, C4b, Cars1, Cebpz, Cggbp1, Chka, Cmah, Cyp2c68, Dbt, Ddx46, Ddx6, Dexi, Dmgdh, Dnai1, Eif4g2, Enho, Ephx2, Etfa, Etnppl, F5, Fah, Fam168a, Fgf1, Ghr, Gls2, Glud1, H2bc21, Haao, Hal, Hao1, Hectd1, Hectd2, Igf1, Igfals, Il1rap, Impdh2, Itih1, Itih2, Itih3, Ldha, Lonrf3, Lrat, Lrrc3, Luc7l3, Mug1, Myo1b, Naprt, Nat8, Nat8f1, Nbr1, Ndst1, Nfib, Obp2a, Pcmtd1, Pcx, Pipox, Plin5, Pnpla7, Ppara, Ppm1k, Prlr, Rab3gap1, Rgn, Scap, Serpina9, Sf3b2, Slc25a15, Slc25a22, Smarca4, Snx17, Thoc2, Tnks2, Ttc39c, Ubn1, Vtn, Xiap (PMID 22334560)
- Dlx5, Epha2, Esrrb, Etv4, Gjb5, Hprt1, Msx1, Mvk, Pmvk, Spry2, Tbx3, Vasp (PMID 22045034)
- Nr1i3 (PMID 25949234)

Cyproconazole affects the expression of mRNA:
- Cd24a, Cxcl12, Cyp51, Fdft1, Fdps, Gfra3, Gli2, Hmgcr, Hsd17b7, Ldlr, Msmo1, Mvd, Socs3, Tm7sf2 (PMID 22045034)

Cyproconazole results in increased expression of protein:
- Abcb1a, Cyp2c29, Cyp2c38, Cyp2c55, Cyp3a25 (PMID 33150952)
- Abcc3 (PMID 28058446)
- Cyp2b10 (PMID 17557908)
- Mki67 (PMID 22334560)

Cyproconazole results in decreased expression of protein:
- Cyp2e1, Slc10a1 (PMID 33150952)

Cyproconazole results in increased activity of protein:
- Nfe2l2 (PMID 30114225)

Cyproconazole results in decreased activity of protein:
- Stat5b (PMID 30114225)

Interactions in context:
- NR1I3 promotes the reaction [cyproconazole results in increased expression of CYP1A2 mRNA] (PMID 25656644)
- NR1I3 promotes the reaction [cyproconazole results in increased expression of CYP2B10 mRNA] (PMID 25656644)
- NR1I3 protein mutant form inhibits the reaction [cyproconazole results in increased expression of CYP2B10 mRNA] (PMID 17557908)
- NR1I3 protein mutant form inhibits the reaction [cyproconazole results in increased expression of CYP2B10 protein] (PMID 17557908)
- NR1I3 promotes the reaction [cyproconazole results in increased expression of CYP3A11 mRNA] (PMID 25656644)
- NR1I3 protein mutant form inhibits the reaction [cyproconazole results in increased expression of GADD45B mRNA] (PMID 17557908)
- NR1I3 promotes the reaction [cyproconazole results in increased expression of POR mRNA] (PMID 25656644)
- NR1I3 protein affects the susceptibility to cyproconazole (PMID 17557908, 23721867)
- NR1I3 results in increased susceptibility to cyproconazole (PMID 25656644)

Effects on cell and tissue processes:
- cyproconazole results in increased cell population proliferation, in Liver (PMID 28058446)
- cyproconazole results in increased fat cell differentiation, in 3T3-L1 Cells (PMID 36951524)
- cyproconazole results in increased lipid biosynthetic process, in Liver (PMID 28058446)
- prochloraz inhibits the reaction [cyproconazole results in increased lipid biosynthetic process], in Liver (PMID 28058446)
- cyproconazole results in increased lipid droplet formation, in 3T3-L1 Cells (PMID 36951524)
- cyproconazole affects response to fungicide, in Liver (PMID 23721867)
- cyproconazole results in decreased stem cell differentiation, in Embryo, Mammalian, Cell Line, Embryoid Bodies (PMID 32205227)
